SEMA3B (sema domain, immunoglobulin domain (Ig), short basic domain, secreted, (semaphorin) 3B)
Signalling relations curated in SPIKE. Organism: Homo sapiens.

- Interacts with: NRP1 (IP) [PMID 16189514]; NRP2 (IP) [PMID 16189514]